HSPB6 (heat shock protein, alpha-crystallin-related, B6)
Signalling relations curated in SPIKE. Organism: Homo sapiens.

Downstream: HSPB6 inhibits (-) the regulation of Akt by PP1 by transcription regulation, acting on PPP1R1B [Fan 2008, PMID 18948619]
Downstream: HSPB6 inhibits (-) the regulation of AKT1 by PP1 by physical interaction, acting on PPP1R1B [Fan 2008, PMID 18948619]
Downstream: HSPB6 activates (+) Akt by physical interaction, acting on AKT3 [Fan 2008, PMID 18948619]
Downstream: HSPB6 activates (+) AKT1 by physical interaction [Fan 2008, PMID 18948619]
Interacts with: HSPB8 (Y2H) [PMID 17145710]; AKT1 (IP) [PMID 18948619]